Pathway: zymosterol biosynthesis
Organism: Rattus norvegicus (Rat)

Class: Steroid biosynthesis

Sub-pathway: zymosterol from lanosterol
Step 1 of 6: Lanosterol 14-alpha demethylase, gene Cyp51a1, UniProt Q64654, EC 1.14.14.154
  a 14alpha-methyl steroid + 3 reduced [NADPH--hemoprotein reductase] + 3 O2 => a Delta(14) steroid + formate + 3 oxidized [NADPH--hemoprotein reductase] + 4 H2O + 4 H(+) [RHEA:54028] PMID:10544287, PMID:11328599, PMID:1872829, PMID:3782148, PMID:7665087
  lanosterol + 3 reduced [NADPH--hemoprotein reductase] + 3 O2 => 4,4-dimethyl-5alpha-cholesta-8,14,24-trien-3beta-ol + formate + 3 oxidized [NADPH--hemoprotein reductase] + 4 H2O + 4 H(+) [RHEA:25286] PMID:10544287, PMID:11328599, PMID:1872829, PMID:3782148, PMID:7665087
  24,25-dihydrolanosterol + 3 reduced [NADPH--hemoprotein reductase] + 3 O2 => 4,4-dimethyl-8,14-cholestadien-3beta-ol + formate + 3 oxidized [NADPH--hemoprotein reductase] + 4 H2O + 4 H(+) [RHEA:45960] PMID:10544287, PMID:1872829, PMID:3782148, PMID:7665087
  a 14alpha-methyl steroid + reduced [NADPH--hemoprotein reductase] + O2 => a 14alpha-hydroxymethyl steroid + oxidized [NADPH--hemoprotein reductase] + H2O + H(+) [RHEA:68060] PMID:3782148
  a 14alpha-hydroxymethyl steroid + reduced [NADPH--hemoprotein reductase] + O2 => a 14alpha-formyl steroid + oxidized [NADPH--hemoprotein reductase] + 2 H2O + H(+) [RHEA:68064] PMID:3782148
  a 14alpha-formyl steroid + reduced [NADPH--hemoprotein reductase] + O2 => a Delta(14) steroid + formate + oxidized [NADPH--hemoprotein reductase] + H2O + 2 H(+) [RHEA:68068] PMID:3782148
  lanosterol + reduced [NADPH--hemoprotein reductase] + O2 => 32-hydroxylanosterol + oxidized [NADPH--hemoprotein reductase] + H2O + H(+) [RHEA:75103] PMID:3782148
  32-hydroxylanosterol + reduced [NADPH--hemoprotein reductase] + O2 => 32-oxolanosterol + oxidized [NADPH--hemoprotein reductase] + 2 H2O + H(+) [RHEA:75107] PMID:3782148
  32-oxolanosterol + reduced [NADPH--hemoprotein reductase] + O2 => 4,4-dimethyl-5alpha-cholesta-8,14,24-trien-3beta-ol + formate + oxidized [NADPH--hemoprotein reductase] + H2O + 2 H(+) [RHEA:75111] PMID:3782148
  24,25-dihydrolanosterol + reduced [NADPH--hemoprotein reductase] + O2 => 32-hydroxy-24,25-dihydrolanosterol + oxidized [NADPH--hemoprotein reductase] + H2O + H(+) [RHEA:75079] PMID:3782148
  32-hydroxy-24,25-dihydrolanosterol + reduced [NADPH--hemoprotein reductase] + O2 => 32-oxo-24,25-dihydrolanosterol + oxidized [NADPH--hemoprotein reductase] + 2 H2O + H(+) [RHEA:75087] PMID:3782148
  32-oxo-24,25-dihydrolanosterol + reduced [NADPH--hemoprotein reductase] + O2 => 4,4-dimethyl-8,14-cholestadien-3beta-ol + formate + oxidized [NADPH--hemoprotein reductase] + H2O + 2 H(+) [RHEA:75083] PMID:3782148
  Cofactors: heme
  Regulation: Inhibited by azalanstat (PubMed:7665087). Inhibited by azole antifungal agents ketoconazole, itraconazole and fluconazole (PubMed:10544287).
  Location: Endoplasmic reticulum membrane; Single-pass membrane protein. Microsome membrane; Single-pass membrane protein
  Evidence for the pathway: curator inference (PMID:7665087)
Step 3 of 6: Methylsterol monooxygenase 1, gene Msmo1, UniProt O35532, EC 1.14.18.9
  4,4-dimethyl-5alpha-cholest-7-en-3beta-ol + 6 Fe(II)-[cytochrome b5] + 3 O2 + 5 H(+) => 4alpha-carboxy-4beta-methyl-5alpha-cholest-7-ene-3beta-ol + 6 Fe(III)-[cytochrome b5] + 4 H2O [RHEA:55220] PMID:7228857
  4,4-dimethyl-5alpha-cholesta-8,24-dien-3beta-ol + 6 Fe(II)-[cytochrome b5] + 3 O2 + 5 H(+) => 4beta-methylzymosterol-4alpha-carboxylate + 6 Fe(III)-[cytochrome b5] + 4 H2O [RHEA:55244]
  4alpha-methylzymosterol + 6 Fe(II)-[cytochrome b5] + 3 O2 + 5 H(+) => 4alpha-carboxyzymosterol + 6 Fe(III)-[cytochrome b5] + 4 H2O [RHEA:47056]
  4alpha-methyl-5alpha-cholest-7-en-3beta-ol + 6 Fe(II)-[cytochrome b5] + 3 O2 + 5 H(+) => 4alpha-carboxy-5alpha-cholest-7-en-3beta-ol + 6 Fe(III)-[cytochrome b5] + 4 H2O [RHEA:62768] PMID:7228857
  4,4-dimethyl-5alpha-cholest-8-en-3beta-ol + 6 Fe(II)-[cytochrome b5] + 3 O2 + 5 H(+) => 4alpha-carboxy-4beta-methyl-5alpha-cholest-8-en-3beta-ol + 6 Fe(III)-[cytochrome b5] + 4 H2O [RHEA:62776]
  4alpha-methyl-5alpha-cholest-8-en-3beta-ol + 6 Fe(II)-[cytochrome b5] + 3 O2 + 5 H(+) => 4alpha-carboxy-5alpha-cholest-8-ene-3beta-ol + 6 Fe(III)-[cytochrome b5] + 4 H2O [RHEA:62780]
  Cofactors: Fe cation
  Location: Endoplasmic reticulum membrane; Multi-pass membrane protein
  Evidence for the pathway: curator inference
Step 4 of 6: Sterol-4-alpha-carboxylate 3-dehydrogenase, decarboxylating, gene Nsdhl, UniProt Q5PPL3, EC 1.1.1.170
  a 3beta-hydroxysteroid-4alpha-carboxylate + NADP(+) = a 3-oxosteroid + CO2 + NADPH [RHEA:34771]
  a 3beta-hydroxysteroid-4alpha-carboxylate + NAD(+) = a 3-oxosteroid + CO2 + NADH [RHEA:34775]
  4alpha-carboxyzymosterol + NADP(+) => zymosterone + CO2 + NADPH [RHEA:33455]
  4alpha-carboxy-4beta-methyl-5alpha-cholest-8-en-3beta-ol + NADP(+) => 4alpha-methyl-5alpha-cholest-8-en-3-one + CO2 + NADPH [RHEA:46828]
  4alpha-carboxy-5alpha-cholest-8-ene-3beta-ol + NADP(+) => 5alpha-cholest-8-en-3-one + CO2 + NADPH [RHEA:46848]
  4beta-methylzymosterol-4alpha-carboxylate + NADP(+) => 3-dehydro-4-methylzymosterol + CO2 + NADPH [RHEA:33447]
  4beta-methylzymosterol-4alpha-carboxylate + NAD(+) => 3-dehydro-4-methylzymosterol + CO2 + NADH [RHEA:47160]
  4alpha-carboxy-5alpha-cholest-8-ene-3beta-ol + NAD(+) => 5alpha-cholest-8-en-3-one + CO2 + NADH [RHEA:47172]
  4alpha-carboxy-4beta-methyl-5alpha-cholest-8-en-3beta-ol + NAD(+) => 4alpha-methyl-5alpha-cholest-8-en-3-one + CO2 + NADH [RHEA:47168]
  4alpha-carboxyzymosterol + NAD(+) => zymosterone + CO2 + NADH [RHEA:47164]
  Location: Endoplasmic reticulum membrane; Single-pass membrane protein. Lipid droplet
  Function: Catalyzes the NAD(P)(+)-dependent oxidative decarboxylation of the C4 methyl groups of 4-alpha-carboxysterols in post-squalene cholesterol biosynthesis. Also plays a role in the regulation of the endocytic trafficking of EGFR.
Step 5 of 6: 3-keto-steroid reductase/17-beta-hydroxysteroid dehydrogenase 7, gene Hsd17b7, UniProt Q62904, EC 1.1.1.270, 1.1.1.210, 1.1.1.62
  estrone + NADPH + H(+) => 17beta-estradiol + NADP(+) [RHEA:24616] PMID:9658408
  a 3-oxosteroid + NADPH + H(+) => a 3beta-hydroxysteroid + NADP(+) [RHEA:34787] PMID:6946726
  4alpha-methyl-5alpha-cholest-7-en-3-one + NADPH + H(+) => 4alpha-methyl-5alpha-cholest-7-en-3beta-ol + NADP(+) [RHEA:18409] PMID:6946726
  4alpha-methyl-5alpha-cholest-8-en-3-one + NADPH + H(+) => 4alpha-methyl-5alpha-cholest-8-en-3beta-ol + NADP(+) [RHEA:46832]
  3-dehydro-4alpha-methylzymosterol + NADPH + H(+) => 4alpha-methylzymosterol + NADP(+) [RHEA:36379]
  zymosterone + NADPH + H(+) => zymosterol + NADP(+) [RHEA:33459]
  5alpha-cholest-8-en-3-one + NADPH + H(+) => 5alpha-cholest-8-en-3beta-ol + NADP(+) [RHEA:46852]
  17beta-hydroxy-5alpha-androstan-3-one + NADPH + H(+) => 5alpha-androstane-3beta,17beta-diol + NADP(+) [RHEA:16297]
  17beta-hydroxy-5alpha-androstan-3-one + NADPH + H(+) => 5alpha-androstane-3alpha,17beta-diol + NADP(+) [RHEA:42116]
  Location: Endoplasmic reticulum membrane; Single-pass membrane protein
  Evidence for the pathway: by similarity
